RBPJ mutation
KEGG variant 3516v1, Homo sapiens
Type: Loss of function
Gene: RBPJ  recombination signal binding protein for immunoglobulin kappa J region

Variations
- mutations; OmimVar: 147183

Networks
- NOTCH signaling (nt06511)

Diseases
- Adams-Oliver syndrome (H01413)

References
- Zhou B et al. Notch signaling pathway: architecture, disease, and therapeutics. Signal Transduct Target Ther 7:95 (2022) PMID:35332121
